Organism: Cronobacter sakazakii (strain ATCC BAA-894) (Enterobacter sakazakii)

Sub-pathway: 2-hydroxy-3-oxobutyl phosphate from D-ribulose 5-phosphate
Step 1 of 1: 3,4-dihydroxy-2-butanone 4-phosphate synthase, gene ribB (ESA_00368), UniProt A7MP95, EC 4.1.99.12
  D-ribulose 5-phosphate = (2S)-2-hydroxy-3-oxobutyl phosphate + formate + H(+) [RHEA:18457]
  Cofactors: Mg(2+), Mn(2+)
  Evidence for the pathway: by sequence model

Sub-pathway: 5-amino-6-(D-ribitylamino)uracil from GTP
Step 1 of 4: GTP cyclohydrolase-2, gene ribA (ESA_01575), UniProt A7MMF7, EC 3.5.4.25
  GTP + 4 H2O = 2,5-diamino-6-hydroxy-4-(5-phosphoribosylamino)-pyrimidine + formate + 2 phosphate + 3 H(+) [RHEA:23704]
  Cofactors: Zn(2+)
  Function: Catalyzes the conversion of GTP to 2,5-diamino-6-ribosylamino-4(3H)-pyrimidinone 5'-phosphate (DARP), formate and pyrophosphate.
  Evidence for the pathway: by sequence model

Sub-pathway: riboflavin from 2-hydroxy-3-oxobutyl phosphate and 5-amino-6-(D-ribitylamino)uracil
Step 1 of 2: 6,7-dimethyl-8-ribityllumazine synthase, gene ribH (ESA_02887), UniProt A7MFG5, EC 2.5.1.78
  (2S)-2-hydroxy-3-oxobutyl phosphate + 5-amino-6-(D-ribitylamino)uracil = 6,7-dimethyl-8-(1-D-ribityl)lumazine + phosphate + 2 H2O + H(+) [RHEA:26152]
  Function: Catalyzes the formation of 6,7-dimethyl-8-ribityllumazine by condensation of 5-amino-6-(D-ribitylamino)uracil with 3,4-dihydroxy-2-butanone 4-phosphate. This is the penultimate step in the biosynthesis of riboflavin.
  Evidence for the pathway: by sequence model

Pathway: riboflavin biosynthesis (cofactor biosynthesis) in Cronobacter sakazakii (strain ATCC BAA-894) (Enterobacter sakazakii).
